Organism: Mycobacterium bovis (strain ATCC BAA-935 / AF2122/97)

Sub-pathway: D-glyceraldehyde 3-phosphate and glycerone phosphate from D-glucose
Step 2 of 4: Glucose-6-phosphate isomerase, gene pgi (BQ2027_MB0971C), UniProt P64193, EC 5.3.1.9
  alpha-D-glucose 6-phosphate = beta-D-fructose 6-phosphate [RHEA:11816]
  Location: Cytoplasm
  Function: Catalyzes the reversible isomerization of glucose-6-phosphate to fructose-6-phosphate.
  Evidence for the pathway: by sequence model
Step 3 of 4: ATP-dependent 6-phosphofructokinase, gene pfkA (BQ2027_MB3035C), UniProt P65691, EC 2.7.1.11
  beta-D-fructose 6-phosphate + ATP = beta-D-fructose 1,6-bisphosphate + ADP + H(+) [RHEA:16109]
  Cofactors: Mg(2+)
  Location: Cytoplasm
  Evidence for the pathway: by sequence model
Step 4 of 4: Fructose-bisphosphate aldolase, gene fba (BQ2027_MB0370C), UniProt P67476, EC 4.1.2.13
  beta-D-fructose 1,6-bisphosphate = D-glyceraldehyde 3-phosphate + dihydroxyacetone phosphate [RHEA:14729]
  Cofactors: Zn(2+)

Sub-pathway: D-glyceraldehyde 3-phosphate from glycerone phosphate
Step 1 of 1: Triosephosphate isomerase, gene tpiA (BQ2027_MB1473), UniProt P66941, EC 5.3.1.1
  D-glyceraldehyde 3-phosphate = dihydroxyacetone phosphate [RHEA:18585]
  Location: Cytoplasm
  Function: Involved in the gluconeogenesis. Catalyzes stereospecifically the conversion of dihydroxyacetone phosphate (DHAP) to D-glyceraldehyde-3-phosphate (G3P).
  Evidence for the pathway: by sequence model

Sub-pathway: pyruvate from D-glyceraldehyde 3-phosphate
Step 1 of 5: Glyceraldehyde-3-phosphate dehydrogenase, gene gap (BQ2027_MB1471), UniProt P64179, EC 1.2.1.12
  D-glyceraldehyde 3-phosphate + phosphate + NAD(+) = (2R)-3-phospho-glyceroyl phosphate + NADH + H(+) [RHEA:10300]
  Location: Cytoplasm
  Evidence for the pathway: curator inference
Step 2 of 5: Phosphoglycerate kinase, gene pgk (BQ2027_MB1472), UniProt P65701, EC 2.7.2.3
  (2R)-3-phosphoglycerate + ATP = (2R)-3-phospho-glyceroyl phosphate + ADP [RHEA:14801]
  Location: Cytoplasm
Step 3 of 5: 2,3-bisphosphoglycerate-dependent phosphoglycerate mutase, gene gpmA (BQ2027_MB0499), UniProt P0A5R7, EC 5.4.2.11
  (2R)-2-phosphoglycerate = (2R)-3-phosphoglycerate [RHEA:15901]
  Evidence for the pathway: by sequence model
Step 4 of 5: Enolase, gene eno (BQ2027_MB1051), UniProt Q7U0U6, EC 4.2.1.11
  (2R)-2-phosphoglycerate = phosphoenolpyruvate + H2O [RHEA:10164]
  Cofactors: Mg(2+)
  Location: Cytoplasm. Secreted. Cell surface
  Evidence for the pathway: by sequence model

Pathway: glycolysis (carbohydrate degradation) in Mycobacterium bovis (strain ATCC BAA-935 / AF2122/97).
